LUC7L (LUC7-like (S. cerevisiae))
Signalling relations curated in SPIKE. Organism: Homo sapiens.

Interacts with: GADD45G (IP) [PMID 15383276, 16713569]; RNPS1 (Y2H) [PMID 17145710, 17353931]; TCERG1 (IP) [PMID 15383276, 16713569]; NFKBIL1 (Y2H) [PMID 17145710, 17353931]